Protein: STC1 (stanniocalcin 1)
Species: Homo sapiens
Database: PhosphoSitePlus regulatory sites
Protein type: Secreted; Secreted, signal peptide
UniProt: P52823

Modified sites with a known effect (1):
- T86 phosphorylation: YSAAKFDtQGKAFVK | domain Stanniocalcin | function: protein degradation; ubiquitination | PMID 37607946
